(E)-coniferol + A = (E)-coniferaldehyde + AH2
Rhea reaction RHEA:76455

Left side:
- (E)-coniferol [coniferol]: CHEBI:17745; formula C10H12O3, charge 0; SMILES COc1cc(/C=C/CO)ccc1O
- A [hydrogen acceptor]: CHEBI:13193; formula R, charge 0; SMILES *
Right side:
- (E)-coniferaldehyde [coniferyl aldehyde]: CHEBI:16547; formula C10H10O3, charge 0; SMILES COc1cc(/C=C/C=O)ccc1O
- AH2 [hydrogen donor]: CHEBI:17499; formula H2R, charge 0; SMILES [H]*[H]
Reaction SMILES (left to right): COC1=CC(/C=C/CO)=CC=C1O.*>>COC1=CC(/C=C/C=O)=CC=C1O.[H]*[H]
Status: approved, chemically balanced.
Gene Ontology function: GO:0047645 alkan-1-ol dehydrogenase (acceptor) activity
Specific form of: a primary alcohol + A = an aldehyde + AH2 (RHEA:14685)

Enzymes curated in Swiss-Prot (2 proteins, 1 organisms):
- Arabidopsis thaliana (Mouse-ear cress): MEE23, Monolignol oxidoreductase AtBBE-like 15 (O64743; physiological direction left-to-right; experimental; PMID:26037923); At1g30760, Monolignol oxidoreductase AtBBE-like 13 (Q93ZA3; physiological direction left-to-right; experimental; PMID:26037923)

Literature: PMID:26037923
